Pathway: riboflavin biosynthesis
Organism: Yersinia pseudotuberculosis serotype IB (strain PB1/+)

Class: Cofactor biosynthesis

Sub-pathway: 2-hydroxy-3-oxobutyl phosphate from D-ribulose 5-phosphate
Step 1 of 1: 3,4-dihydroxy-2-butanone 4-phosphate synthase, gene ribB (YPTS_3546), UniProt B2K2H0, EC 4.1.99.12
  D-ribulose 5-phosphate = (2S)-2-hydroxy-3-oxobutyl phosphate + formate + H(+) [RHEA:18457]
  Cofactors: Mg(2+), Mn(2+)
  Evidence for the pathway: by sequence model

Sub-pathway: riboflavin from 2-hydroxy-3-oxobutyl phosphate and 5-amino-6-(D-ribitylamino)uracil
Step 1 of 2: 6,7-dimethyl-8-ribityllumazine synthase, gene ribH (YPTS_0976), UniProt B2K6T3, EC 2.5.1.78
  (2S)-2-hydroxy-3-oxobutyl phosphate + 5-amino-6-(D-ribitylamino)uracil = 6,7-dimethyl-8-(1-D-ribityl)lumazine + phosphate + 2 H2O + H(+) [RHEA:26152]
  Evidence for the pathway: by sequence model
